Relations of Homo sapiens SEC61G in Comparative Toxicogenomics Database, through Pathway Commons
Pathway Commons computed the links between genes from records about chemicals. Many just mean that two genes share a chemical or a treatment in the cited papers.

SEC61G has its state changed by AQP7 [PMID 11972053, 32406909]; AQP9 [PMID 11972053, 19341753, 32406909]; AS3MT [PMID 28537708, 32406909]; CTSL [PMID 23968587, 32406909]; GSTO1 [PMID 16930657, 32406909]; PNP [PMID 12928150, 19248796, 32406909]; SLCO1B1 [PMID 16479312, 32406909].
SEC61G is affected by 17beta-estradiol [PMID 23019147]; 2,3,7,8-tetrachlorodibenzodioxine [PMID 15056799]; Delta(9)-tetrahydrocannabinol [PMID 29691375]; Lactic Acid [PMID 30851411]; Nicotine [PMID 16949557]; aristolochic acid A [PMID 33212167]; arsenite(3-) [PMID 32406909]; bis(2-ethylhexyl) phthalate [PMID 31163220]; bisphenol A [PMID 25181051, 29275510, 30816183, 32028606, 33221593, 33243503 and 1 more]; butanal [PMID 26079696]; chloropicrin [PMID 26352163]; cyclosporin A [PMID 20106945, 27989131]; dicrotophos [PMID 28302478]; disodium selenite [PMID 18175754]; diuron [PMID 35967413]; ethanol [PMID 29432896]; isobutanol [PMID 29432896]; ivermectin [PMID 32959892]; menadione [PMID 20044591]; nickel sulfate [PMID 18651567]; phenobarbital [PMID 19159669]; sertraline [PMID 24865413]; urethane [PMID 28818685].
SEC61G is in a complex with G3BP1.